Caption: Phosphatidylinositol 3-kinase (PI3K) intracellular signalling pathway. + Activation through phosphorylation; mTOR Mammalian target of rapamycin; PDK1 Phosphoinositide-dependent kinase 1; PIP2 Phosphatidylinositol 4,5-bisphosphate; PIP3 Phosphatidylinositol 3,4,5-trisphosphate
Paper: The cell cycle: A critical therapeutic target to prevent vascular proliferative disease. Thierry Charron, et al. Can J Cardiol. 2006 Feb;22(Suppl B):41B-55B. PMC2780832, F2
Pathway figure: Phosphatidylinositol 3-kinase (PI3K) intracellular signalling pathway
